A KEGG ortholog group

Diseases
* Megaloencephalic leukoencephalopathy with subcortical cysts (H00875)

Functional classification
* KEGG Orthology (KO) > Brite Hierarchies > Protein families: signaling and cellular processes > Cell adhesion molecules
* Cell adhesion molecules > Immunoglobulin superfamily > Other

The ortholog described above: hepatocyte cell adhesion molecule
KEGG ortholog K23116
Symbol: HEPACAM

Genes in model organisms
* Homo sapiens (human): HEPACAM
* Mus musculus (house mouse): Hepacam
* Rattus norvegicus (rat): Hepacam

References
* Chung Moh M et al. Cloning and characterization of hepaCAM, a novel Ig-like cell adhesion molecule suppressed in human hepatocellular carcinoma. J Hepatol 42:833-41 (2005) PMID:15885354
